Pathway figure: Hand-drawn picture of interactions between PD-L1, Met, and IL10
Paper: Relationship between IL10 and PD-L1 in Liver Hepatocellular Carcinoma Tissue and Cell Lines. Qian Qian, et al. Biomed Res Int. 2020;2020:8910183. PMC7381951, Figure 1

Caption: Hand-drawn picture of interactions between PD-L1, Met, and IL10. (a) Met protein structure: Met is a heterodimer consisting of an extracellular alpha chain, and a beta chain that spans the membrane. The Met receptor has three functionally distinct domains, including the extracellular, transmembrane, and intracellular domain. The intracellular domain functions in three channels, including a region adjacent to the membrane-proximal intracellular domain, a tyrosine kinase catalytic structure with tyrosine kinase activity domain, and a C-terminal domain that interacts with a variety of downstream signaling molecules. (b) Dynamic interactions between PD-L1, Met, and IL10. The overexpression of PD-L1 upregulates the expression of IL10 in LIHC via a positive feedback loop while IL10 downregulates the expression of PD-L1 in LIHC via a negative feedback loop. (c) IL10 acts on the HGF (hepatocyte growth factor)/Met signaling pathway, thereby affecting its downstream Akt and MAPK signaling pathway before downregulating the PD-L1 expression.
